Curcumin and neurodegenerative diseases
Curcumin and neurodegenerative diseases. Adriana Monroy, et al. Biofactors. ;39(1):122-132. PMC3578106, F1

By it chemical structure, curcumin may act as a natural free radical (ROS) scavenger. Acting through the Neurotrophic factor κB (NF- κB) curcumin can decrease the release of different interleukins. Curcumin could act as a stress response mimetic that induces some components of the protein homeostasis network or as it is known to bind amyloid, directly acts in the misfolded cascade. This induction requires the transcription factors HSF-1 and Nrf2 (SKN-1 in C. elegans). Additionally, curcumin could act as a DR mimetic to activate these transcription factors through the AMPK pathway (Black arrows = induction, red symbol = inhibition).
